Reaction: 1-alkyl-2-acyl-sn-glycero-3-phosphocholine:1-organyl-2-lyso-sn-glycero-3-phospholipid acetyltransferase
KEGG reaction R04722

Equation
2-Acetyl-1-alkyl-sn-glycero-3-phosphocholine + 1-Organyl-2-lyso-sn-glycero-3-phospholipid <=> 1-Radyl-2-acetyl-sn-glycero-3-phospholipid + 1-Organyl-2-lyso-sn-glycero-3-phosphocholine

Compounds
* 1-Organyl-2-lyso-sn-glycero-3-phosphocholine (C04317, C8H20NO6PR)
* 2-Acetyl-1-alkyl-sn-glycero-3-phosphocholine (C04598, C10H22NO7PR)
* 1-Organyl-2-lyso-sn-glycero-3-phospholipid (C05217)
* 1-Radyl-2-acetyl-sn-glycero-3-phospholipid (C05218, C5H9O7PR2)

Substrate-product pairs
* 1-Organyl-2-lyso-sn-glycero-3-phosphocholine / 2-Acetyl-1-alkyl-sn-glycero-3-phosphocholine (RC00037)
* 1-Organyl-2-lyso-sn-glycero-3-phospholipid / 1-Radyl-2-acetyl-sn-glycero-3-phospholipid (RC00037)

Enzymes
* platelet-activating factor acetyltransferase (EC 2.3.1.149)

Cross-references
* RHEA: 11051
